Brefeldin A
Homo sapiens, Comparative Toxicogenomics Database, MeSH D020126

Brefeldin A results in increased expression of protein:
- ATF4, EIF2AK3 (PMID 24865413)
- TP53BP1, XBP1 (PMID 27358234)
- DDIT3 (PMID 20626587)
- HSPA5 (PMID 18723477)

Brefeldin A results in increased expression of mRNA:
- HSPA5, VEGFA (PMID 12147617)
- DDIT3 (PMID 19428936)

Brefeldin A results in increased activity of protein:
- CASP3 (PMID 20150630)
- XBP1 (PMID 18723477)

Brefeldin A results in decreased secretion of protein:
- IL6 (PMID 11216681)
- VEGFA (PMID 12147617)

Brefeldin A results in decreased activity of protein:
- CFTR (PMID 15371258)

Brefeldin A results in decreased expression of protein modified form:
- KCNH2 (PMID 35680041)

Brefeldin A results in decreased expression of mRNA:
- NR1I2 (PMID 25616597)

Interactions in context:
- Brefeldin A inhibits the reaction [ATP7A protein affects the localization of Doxorubicin] (PMID 17510416)
- Brefeldin A inhibits the reaction [Copper affects the localization of ATP7B protein] (PMID 10982773)
- Bortezomib promotes the reaction [Brefeldin A results in increased cleavage of and results in increased activity of CASP2 protein] (PMID 18723477)
- Brefeldin A promotes the reaction [Bortezomib results in increased cleavage of and results in increased activity of CASP2 protein] (PMID 18723477)
- Brefeldin A results in increased cleavage of and results in increased activity of CASP2 protein (PMID 18723477)
- Brefeldin A inhibits the reaction [5-butyl-7-chloro-6-hydroxybenzo(c)quinolizinium inhibits the reaction [CFTR protein mutant form inhibits the reaction [[Colforsin co-treated with Genistein] results in increased transport of Iodides]]] (PMID 18230692)
- Brefeldin A inhibits the reaction [5-butyl-7-chloro-6-hydroxybenzo(c)quinolizinium results in increased activity of CFTR protein mutant form] (PMID 18230692)
- Brefeldin A inhibits the reaction [miglustat inhibits the reaction [CFTR protein mutant form inhibits the reaction [[Colforsin co-treated with Genistein] results in increased transport of Iodides]]] (PMID 18230692)
- Brefeldin A inhibits the reaction [miglustat results in increased activity of CFTR protein mutant form] (PMID 18230692)
- Brefeldin A inhibits the reaction [kaempferol results in increased secretion of CSF2 protein] (PMID 18346843)
- Brefeldin A inhibits the reaction [Quercetin results in increased secretion of CSF2 protein] (PMID 18346843)
- Brefeldin A inhibits the reaction [Benzo(a)pyrene results in increased expression of CYP1B1 mRNA] (PMID 22167199)
- Bortezomib inhibits the reaction [Brefeldin A results in increased expression of HSPA5 protein] (PMID 18723477)
- Brefeldin A inhibits the reaction [Shiga toxin subunit A results in increased cleavage of HSPA5 protein] (PMID 33483759)
- Brefeldin A promotes the reaction [vandetanib results in decreased expression of KCNH2 protein modified form] (PMID 35680041)
- [aloxistatin co-treated with pepstatin] promotes the reaction [Brefeldin A results in increased expression of and results in increased lipidation of MAP1LC3B protein] (PMID 32397857)
- Brefeldin A results in increased expression of and results in increased lipidation of MAP1LC3B protein (PMID 32397857)
- Brefeldin A affects the reaction [sodium arsenite affects the localization of NFE2L1 protein] (PMID 20805060)
- Brefeldin A inhibits the reaction [sodium arsenite results in increased activity of NFE2L2 protein] (PMID 20805060)
- Brefeldin A inhibits the reaction [Bortezomib results in increased localization of TNFRSF10A protein] (PMID 17326159)
- Brefeldin A inhibits the reaction [Bortezomib results in increased localization of TNFRSF10B protein] (PMID 17326159)
- Brefeldin A affects the reaction [Bortezomib results in increased susceptibility to and results in increased activity of TNFSF10 protein] (PMID 17326159)
- Bortezomib inhibits the reaction [Brefeldin A results in increased activity of XBP1 protein] (PMID 18723477)

Effects on cell and tissue processes:
- Brefeldin A results in increased apoptotic DNA fragmentation, in Pancreas, Cell Line, Tumor (PMID 20150630)
- Brefeldin A results in increased apoptotic DNA fragmentation, in Bronchi, Cell Line, Tumor (PMID 20150630)
- Bortezomib promotes the reaction [Brefeldin A results in increased apoptotic process], in Plasma Cells, Cell Line, Tumor (PMID 18723477)
- Brefeldin A promotes the reaction [Bortezomib results in increased apoptotic process], in Plasma Cells, Cell Line, Tumor (PMID 18723477)
- Brefeldin A results in increased apoptotic process, in Plasma Cells, Cell Line, Tumor (PMID 18723477)
- Brefeldin A results in increased apoptotic process, in Pancreas, Cell Line, Tumor (PMID 20150630)
- Brefeldin A results in increased apoptotic process, in Bronchi, Cell Line, Tumor (PMID 20150630)
- Brefeldin A results in increased apoptotic process, in Kidney, Cell Line (PMID 20626587)
- Brefeldin A results in increased cell death, in MCF-7 Cells (PMID 22560901)
- Brefeldin A results in decreased cell population proliferation, in MCF-7 Cells (PMID 22560901)
- Brefeldin A results in decreased cellular metabolic process, in A549 Cells (PMID 32397857)
- Brefeldin A results in decreased cellular metabolic process, in Pancreas, Cell Line, Tumor (PMID 32397857)
- Brefeldin A inhibits the reaction [Quercetin results in increased chloride transport], in Lung, Epithelial Cells (PMID 19251944)
- RTKI cpd inhibits the reaction [Brefeldin A inhibits the reaction [Quercetin results in increased chloride transport]], in Lung, Epithelial Cells (PMID 19251944)
- Brefeldin A results in decreased Golgi organization, in HeLa Cells (PMID 21034850)
- Brefeldin A results in decreased Golgi organization, in Fibroblasts, Cell Line (PMID 21034850)
- Brefeldin A affects import into cell, in Kidney Tubules, Proximal, Epithelial Cells, Cell Line, Transformed (PMID 39332791)
- [Brefeldin A affects import into cell] which results in decreased uptake of bismuth nitrate, in Kidney Tubules, Proximal, Epithelial Cells, Cell Line, Transformed (PMID 39332791)
- [Brefeldin A affects import into cell] which results in decreased uptake of bismuth tripotassium dicitrate, in Kidney Tubules, Proximal, Epithelial Cells, Cell Line, Transformed (PMID 39332791)
- [Brefeldin A affects response to bismuth] which affects import into cell, in Kidney Tubules, Proximal, Epithelial Cells, Cell Line, Transformed (PMID 39332791)
- [[Brefeldin A affects response to bismuth] which affects import into cell] which results in decreased uptake of bismuth nitrate, in Kidney Tubules, Proximal, Epithelial Cells, Cell Line, Transformed (PMID 39332791)
- [[Brefeldin A affects response to bismuth] which affects import into cell] which results in decreased uptake of bismuth tripotassium dicitrate, in Kidney Tubules, Proximal, Epithelial Cells, Cell Line, Transformed (PMID 39332791)
- Brefeldin A results in increased negative regulation of protein exit from endoplasmic reticulum, in HeLa Cells (PMID 26861016)
- Brefeldin A results in decreased positive regulation of ER to Golgi vesicle-mediated transport, in HEK293 Cells (PMID 27555326)
- Brefeldin A inhibits the reaction [Antigens, Viral results in increased positive regulation of interferon-beta production], in HeLa Cells (PMID 26861016)
- Brefeldin A inhibits the reaction [TBK1 protein results in increased positive regulation of interferon-beta production], in HEK293 Cells (PMID 26861016)
- Brefeldin A inhibits the reaction [Bupropion results in increased positive regulation of protein maturation], in HEK293 Cells (PMID 27555326)
- Brefeldin A inhibits the reaction [[Bupropion results in increased positive regulation of protein maturation] which affects the N-linked glycosylation of and results in increased transport of SLC6A3 protein mutant form], in HEK293 Cells (PMID 27555326)
- Brefeldin A inhibits the reaction [Ibogaine results in increased positive regulation of protein maturation], in HEK293 Cells (PMID 27555326)
- Brefeldin A inhibits the reaction [[Ibogaine results in increased positive regulation of protein maturation] which affects the N-linked glycosylation of and results in increased transport of SLC6A3 protein mutant form], in HEK293 Cells (PMID 27555326)
- Brefeldin A results in decreased protein transport, in Hep G2 Cells (PMID 9446623)
- Brefeldin A affects response to bismuth, in Kidney Tubules, Proximal, Epithelial Cells, Cell Line, Transformed (PMID 39332791)
- [Brefeldin A affects response to bismuth] which results in decreased uptake of bismuth nitrate, in Kidney Tubules, Proximal, Epithelial Cells, Cell Line, Transformed (PMID 39332791)
- [Brefeldin A affects response to bismuth] which results in decreased uptake of bismuth tripotassium dicitrate, in Kidney Tubules, Proximal, Epithelial Cells, Cell Line, Transformed (PMID 39332791)
- Brefeldin A results in increased response to endoplasmic reticulum stress, in Hep G2 Cells (PMID 24865413)
